A biochemical reaction

[Equation]
Lactaldehyde + NAD+ <=> Methylglyoxal + NADH + H+

[Compounds]
- NAD+ (C00003, C21H28N7O14P2)
- NADH (C00004, C21H29N7O14P2)
- H+ (C00080, H)
- Methylglyoxal (C00546, C3H4O2)
- Lactaldehyde (C05999, C3H6O2)

[Substrate-product pairs]
- NAD+ / NADH (RC00001)
- Methylglyoxal / Lactaldehyde (RC00670)

This reaction is Lactaldehyde:NAD+ 1-oxidoreductase.
KEGG reaction R02531

[Enzymes]
- aldose reductase (EC 1.1.1.21)

[Orthologs]
- aldehyde reductase (AKR1B, K00011): human AKR1B1, AKR1B15, AKR1B10

[Comment]
- see R02527(R-form specific, ec 1.1.1.78)
